Gm2506
Organism: Mus musculus

Receptors in cell-cell communication lists:
1. Ackr2 (Atypical chemokine receptor 2): listed by LIANA mouse consensus
2. Adra2a (Alpha-2A adrenergic receptor): listed by LIANA mouse consensus
3. Ccr10 (C-C chemokine receptor type 10): listed by LIANA mouse consensus
4. Ccr2 (C-C chemokine receptor type 2): listed by LIANA mouse consensus
5. Ccr3 (Probable C-C chemokine receptor type 3): listed by LIANA mouse consensus
6. Grm7 (Metabotropic glutamate receptor 7): listed by LIANA mouse consensus
7. Mtnr1a (Melatonin receptor type 1A): listed by LIANA mouse consensus